Hierarchy: Secretion System
KEGG BRITE hierarchy ko02044

Type I secretion system
alpha-Hemolysin/cyclolysin transporter
  K11004 hlyB, cyaB; ATP-binding cassette, subfamily B, bacterial HlyB/CyaB
  K11003 hlyD, cyaD; membrane fusion protein, hemolysin D
  K12340 tolC, bepC, cyaE, raxC, sapF, rsaF, hasF; outer membrane protein
RTX toxin transporter
  K12530 rtxB, fitA; ATP-binding cassette, subfamily B, bacterial RtxB
  K12531 rtxE, fitC; ATP-binding cassette, subfamily B, bacterial RtxE
  K12532 rtxD, fitB; membrane fusion protein, RTX toxin transport system
  K12340 tolC, bepC, cyaE, raxC, sapF, rsaF, hasF; outer membrane protein
Multiple protein transporter
  K12536 hasD, prtD, aprD, rsaD, prsD, eexD; ATP-binding cassette, subfamily C, type I secretion system permease/ATPase
  K12537 hasE, prtE, rsaE, prsE, eexE; membrane fusion protein, type I secretion system
  K12538 hasF, prtF; outer membrane protein, type I secretion system
  K12340 tolC, bepC, cyaE, raxC, sapF, rsaF, hasF; outer membrane protein
Adhesin protein transporter
  K12541 lapB; ATP-binding cassette, subfamily C, bacterial LapB
  K12542 lapC; membrane fusion protein, adhesin transport system
  K12543 lapE; outer membrane protein, adhesin transport system
RaxAB-RaxC type I secretion system protein
  K13408 cvaA, mchE, raxA; membrane fusion protein
  K13409 cvaB, mchF, raxB; ATP-binding cassette, subfamily B, bacterial CvaB/MchF/RaxB
  K12340 tolC, bepC, cyaE, raxC, sapF, rsaF, hasF; outer membrane protein

Type II secretion system
General secretion pathway protein
  K02450 gspA; general secretion pathway protein A
  K02451 gspB; general secretion pathway protein B
  K02452 gspC; general secretion pathway protein C
  K02453 gspD; general secretion pathway protein D
  K02454 gspE; general secretion pathway protein E [EC:7.4.2.8]
  K02455 gspF; general secretion pathway protein F
  K02456 gspG; general secretion pathway protein G
  K02457 gspH; general secretion pathway protein H
  K02458 gspI; general secretion pathway protein I
  K02459 gspJ; general secretion pathway protein J
  K02460 gspK; general secretion pathway protein K
  K02461 gspL; general secretion pathway protein L
  K02462 gspM; general secretion pathway protein M
  K02463 gspN; general secretion pathway protein N
  K02464 gspO; general secretion pathway protein O [EC:3.4.23.43 2.1.1.-]
  K02465 gspS; general secretion pathway protein S
  K02654 pilD, pppA; leader peptidase (prepilin peptidase) / N-methyltransferase [EC:3.4.23.43 2.1.1.-]
Pilin secretion/fimbrial assembly protein
  K02650 pilA; type IV pilus assembly protein PilA
  K02652 pilB; type IV pilus assembly protein PilB
  K02653 pilC; type IV pilus assembly protein PilC
  K02654 pilD, pppA; leader peptidase (prepilin peptidase) / N-methyltransferase [EC:3.4.23.43 2.1.1.-]
  K02655 pilE; type IV pilus assembly protein PilE
  K02656 pilF; type IV pilus assembly protein PilF
  K02657 pilG; twitching motility two-component system response regulator PilG
  K02658 pilH; twitching motility two-component system response regulator PilH
  K02659 pilI; twitching motility protein PilI
  K02660 pilJ; twitching motility protein PilJ
  K02661 pilK; type IV pilus assembly protein PilK
  K02662 pilM; type IV pilus assembly protein PilM
  K02663 pilN; type IV pilus assembly protein PilN
  K02664 pilO; type IV pilus assembly protein PilO
  K02665 pilP; type IV pilus assembly protein PilP
  K23985 pilOP; type IV pilus assembly protein PilOP
  K02666 pilQ; type IV pilus assembly protein PilQ
  K02669 pilT; twitching motility protein PilT
  K02670 pilU; twitching motility protein PilU
  K02671 pilV; type IV pilus assembly protein PilV
  K02672 pilW; type IV pilus assembly protein PilW
  K02673 pilX; type IV pilus assembly protein PilX
  K02674 pilY1; type IV pilus assembly protein PilY1
  K02676 pilZ; type IV pilus assembly protein PilZ
  K27041 fimL; scaffold protein FimL
  K08084 fimT; type IV fimbrial biogenesis protein FimT
  K08085 fimU; type IV fimbrial biogenesis protein FimU
  K08086 fimV; pilus assembly protein FimV
Tight adherence (Tad) export apparatus
  K02278 cpaA, tadV; prepilin peptidase CpaA [EC:3.4.23.43]
  K02279 cpaB, rcpC; pilus assembly protein CpaB
  K02280 cpaC, rcpA; pilus assembly protein CpaC
  K02281 cpaD; pilus assembly protein CpaD
  K12509 rcpB; pilus assembly protein RcpB
  K02282 cpaE, tadZ; pilus assembly protein CpaE
  K02283 cpaF, tadA; pilus assembly protein CpaF [EC:7.4.2.8]
  K12510 tadB; tight adherence protein B
  K12511 tadC; tight adherence protein C
  K12512 tadD; tight adherence protein D
  K27079 tadD; tight adherence protein D
  K12513 tadE; tight adherence protein E
  K12514 tadF; tight adherence protein F
  K12515 tadG; tight adherence protein G
  K27080 tadG; tight adherence protein G
  K02651 flp, pilA; pilus assembly protein Flp/PilA
Toxin co-regulated pilus biosynthesis protein
  K10930 tcpA; toxin coregulated pilin
  K10931 tcpB; toxin coregulated pilus biosynthesis protein B
  K10932 tcpC; toxin coregulated pilus biosynthesis outer membrane protein C
  K10933 tcpD; toxin coregulated pilus biosynthesis protein D
  K10934 tcpE; toxin coregulated pilus biosynthesis protein E
  K10935 tcpF; toxin coregulated pilus biosynthesis protein F
  K10919 tcpH; toxin coregulated pilus biosynthesis protein H
  K10961 tcpI; toxin coregulated pilus biosynthesis protein I
  K10966 tcpJ; toxin coregulated pilus biosynthesis protein J [EC:3.4.23.43 2.1.1.-]
  K10920 tcpP; toxin coregulated pilus biosynthesis protein P
  K10962 tcpQ; toxin coregulated pilus biosynthesis protein Q
  K10963 tcpR; toxin coregulated pilus biosynthesis protein R
  K10964 tcpS; toxin coregulated pilus biosynthesis protein S
  K10965 tcpT; toxin coregulated pilus biosynthesis protein T
MSHA pilus biogenesis protein
  K10924 mshA; MSHA pilin protein MshA
  K10925 mshB; MSHA pilin protein MshB
  K10926 mshC; MSHA pilin protein MshC
  K10927 mshD; MSHA pilin protein MshD
  K12276 mshE; MSHA biogenesis protein MshE
  K12277 mshF; MSHA biogenesis protein MshF
  K12278 mshG; MSHA biogenesis protein MshG
  K12279 mshI; MSHA biogenesis protein MshI
  K12280 mshJ; MSHA biogenesis protein MshJ
  K12281 mshK; MSHA biogenesis protein MshK
  K12282 mshL; MSHA biogenesis protein MshL
  K12283 mshM; MSHA biogenesis protein MshM
  K12284 mshN; MSHA biogenesis protein MshN
  K12285 mshO; MSHA biogenesis protein MshO
  K12286 mshP; MSHA biogenesis protein MshP
  K12287 mshQ; MSHA biogenesis protein MshQ
Type IVa pilus homolog protein
  K02679 ppdA; prepilin peptidase dependent protein A
  K02680 ppdB; prepilin peptidase dependent protein B
  K02681 ppdC; prepilin peptidase dependent protein C
  K02682 ppdD; prepilin peptidase dependent protein D
  K02504 hofB; protein transport protein HofB
  K02505 hofC; protein transport protein HofC
  K12288 hofM; pilus assembly protein HofM
  K12289 hofN; pilus assembly protein HofN
  K12290 hofO; pilus assembly protein HofO
  K12291 hofP; pilus assembly protein HofP
  K02507 hofQ; protein transport protein HofQ
  K02654 pilD, pppA; leader peptidase (prepilin peptidase) / N-methyltransferase [EC:3.4.23.43 2.1.1.-]
  K02669 pilT; twitching motility protein PilT
  K02221 yggT; YggT family protein
Archaeal flagellar protein
  K07324 flaA; archaeal flagellin FlaA
  K07325 flaB; archaeal flagellin FlaB
  K07822 flaC; archaeal flagellar protein FlaC
  K07327 flaD; archaeal flagellar protein FlaD
  K07328 flaE; archaeal flagellar protein FlaE
  K23986 flaCE; archaeal flagellar protein FlaCE
  K07329 flaF; archaeal flagellar protein FlaF
  K07330 flaG; archaeal flagellar protein FlaG
  K07331 flaH; archaeal flagellar protein FlaH
  K07332 flaI; archaeal flagellar protein FlaI
  K07333 flaJ; archaeal flagellar protein FlaJ
  K07991 flaK; archaeal preflagellin peptidase FlaK [EC:3.4.23.52]
Competence-related DNA transformation transporter (DNA-T) core components
  K02237 comEA; competence protein ComEA
  K01493 comEB; dCMP deaminase [EC:3.5.4.12]
  K02238 comEC; competence protein ComEC
  K02239 comER; competence protein ComER
  K02240 comFA; competence protein ComFA
  K02241 comFB; competence protein ComFB
  K02242 comFC; competence protein ComFC
  K02243 comGA; competence protein ComGA
  K02244 comGB; competence protein ComGB
  K02245 comGC; competence protein ComGC
  K02246 comGD; competence protein ComGD
  K02247 comGE; competence protein ComGE
  K02248 comGF; competence protein ComGF
  K02249 comGG; competence protein ComGG
  K02236 comC; leader peptidase (prepilin peptidase) / N-methyltransferase [EC:3.4.23.43 2.1.1.-]
Competence-related DNA transformation transporter (DNA-T) related proteins
  K02250 comK; competence protein ComK
  K02251 comQ; competence protein ComQ
  K02252 comS; competence protein ComS
  K02253 comX; competence protein ComX
  K02254 comZ; competence protein ComZ

Type III secretion system
Type III secretion core apparatus
  K03219 yscC, sctC, ssaC; type III secretion protein C
  K03220 yscD, sctD, ssaD; type III secretion protein D
  K03221 yscF, sctF, ssaG, prgI; type III secretion protein F
  K04053 yscI, sctI; type III secretion protein I
  K03222 yscJ, sctJ, hrcJ, ssaJ; type III secretion protein J
  K04054 yscK, sctK; type III secretion protein K
  K03223 yscL, sctL; type III secretion protein L
  K03224 yscN, sctN, hrcN, ssaN; ATP synthase in type III secretion protein N [EC:7.4.2.8]
  K04056 yscO, sctO; type III secretion protein O
  K04057 yscP, sctP; type III secretion protein P
  K03225 yscQ, sctQ, hrcQ, ssaQ, spaO; type III secretion protein Q
  K03226 yscR, sctR, hrcR, ssaR; type III secretion protein R
  K03227 yscS, sctS, hrcS, ssaS; type III secretion protein S
  K03228 yscT, sctT, hrcT, ssaT; type III secretion protein T
  K03229 yscU, sctU, hrcU, ssaU; type III secretion protein U
  K03230 yscV, sctV, hrcV, ssaV, invA; type III secretion protein V
  K04058 yscW, sctW; type III secretion protein W
  K04059 yscX, sctX; type III secretion protein X
  K22504 invG; type III secretion system outer membrane ring protein
  K22505 prgK; type III secretion system inner membrane ring protein
  K22506 spaL; type III secretion system ATPase [EC:7.4.2.8]
  K22507 spaP; type III secretion system export apparatus protein
  K22508 spaQ; type III secretion system export apparatus protein
  K22509 spaR; type III secretion system export apparatus protein
  K22510 spaS; type III secretion system export apparatus switch protein
  K22511 invE; type III secretion system protein
Type III secretion related proteins
  K04048 yscA, sctA; type III secretion protein A
  K04049 yscB, sctB; type III secretion protein B
  K04050 yscE, sctE; type III secretion protein E
  K04051 yscG, sctG; type III secretion protein G
  K04052 yscH, sctH; type III secretion protein H
  K04055 yscM, sctM; type III secretion protein M
  K04060 yscY, sctY; type III secretion protein Y
  K18373 hrpB1; type III secretion protein HrpB1
  K18374 hrpB2; type III secretion inner rod protein HrpB2
  K18375 hrpE; type III secretion hrp pilus HrpE
  K18376 hrpF; type III secretion translocon protein HrpF
  K18377 hpa2; lysozyme-related protein Hpa2
  K18378 hpa1; type III secretion harpin protein Hpa1
  K18379 hpaA; type III secretion regulatory protein HpaA
  K18380 hpaB; type III secretion control protein HpaB
  K18381 hpaC; type III secretion control protein HpaP
  K22512 spaK, invB; type III secretion system chaperone
  K22513 spaM, invI; type III secretion system protein
  K22514 spaN, invJ; type III secretion system protein
  K22488 prgH; type III secretion system protein
  K22487 prgJ; type III secretion system protein
Flagellar export apparatus
  K02400 flhA; flagellar biosynthesis protein FlhA
  K02401 flhB; flagellar biosynthesis protein FlhB
  K04061 flhB2; flagellar biosynthesis protein
  K02409 fliF; flagellar M-ring protein FliF
  K02411 fliH; flagellar assembly protein FliH
  K02412 fliI; flagellum-specific ATP synthase [EC:7.4.2.8]
  K02417 fliN; flagellar motor switch protein FliN
  K02418 fliO, fliZ; flagellar protein FliO/FliZ
  K02419 fliP; flagellar biosynthesis protein FliP
  K02420 fliQ; flagellar biosynthesis protein FliQ
  K02421 fliR; flagellar biosynthesis protein FliR
  K13820 fliR-flhB; flagellar biosynthesis protein FliR/FlhB

Type IV secretion system
Conjugal DNA-protein transfer (VirB/D) protein
  K03194 virB1; type IV secretion system protein VirB1
  K03197 virB2, lvhB2; type IV secretion system protein VirB2
  K03198 virB3, lvhB3; type IV secretion system protein VirB3
  K03199 virB4, lvhB4; type IV secretion system protein VirB4 [EC:7.4.2.8]
  K03200 virB5, lvhB5; type IV secretion system protein VirB5
  K03201 virB6, lvhB6; type IV secretion system protein VirB6
  K03202 virB7, lvhB7; type IV secretion system protein VirB7
  K03203 virB8, lvhB8; type IV secretion system protein VirB8
  K03204 virB9, lvhB9; type IV secretion system protein VirB9
  K03195 virB10, lvhB10; type IV secretion system protein VirB10
  K03196 virB11, lvhB11; type IV secretion system protein VirB11 [EC:7.4.2.8]
  K18433 virD1; type IV secretion system T-DNA border endonuclease VirD1
  K18434 virD2; type IV secretion system T-DNA border endonuclease VirD2
  K03205 virD4, lvhD4; type IV secretion system protein VirD4 [EC:7.4.2.8]
DNA uptake competence system protein
  K12048 comB10; ComB10 competence protein
  K12049 comB9; ComB9 competence protein
  K12050 comB8; ComB8 competence protein
  K12051 comB7; ComB7 competence protein
  K12052 comB6; ComB6 competence protein
  K12053 comB4; ComB4 competence protein
Conjugal transfer pilus assembly protein
  K12054 atlA; lytic transglycosylase AtlA
  K12055 K12055, parA; chromosome partitioning related protein ParA
  K12056 traG; conjugal transfer mating pair stabilization protein TraG
  K12057 traF; conjugal transfer pilus assembly protein TraF
  K12058 traN; conjugal transfer mating pair stabilization protein TraN
  K12059 trbC; conjugal transfer pilus assembly protein TrbC
  K12060 traU; conjugal transfer pilus assembly protein TraU
  K12061 traW; conjugal transfer pilus assembly protein TraW
  K12062 trbI; conjugal transfer pilin signal peptidase TrbI
  K28223 trbI; conjugal transfer pilus assembly protein TrbI
  K12063 traC; conjugal transfer ATP-binding protein TraC
  K12064 traV; conjugal transfer pilus assembly protein TraV
  K12065 traB; conjugal transfer pilus assembly protein TraB
  K12066 traK; conjugal transfer pilus assembly protein TraK
  K12067 traE; conjugal transfer pilus assembly protein TraE
  K12068 traL; conjugal transfer pilus assembly protein TraL
  K12069 traA; conjugal transfer pilus assembly protein TraA
  K12070 traI; conjugal transfer pilus assembly protein TraI
  K12071 traD; conjugal transfer pilus assembly protein TraD
  K03981 dsbC; thiol:disulfide interchange protein DsbC [EC:5.3.4.1]
  K12072 traH; conjugative transfer pilus assembly protein TraH
Pertussis toxin exporter
  K12078 ptlA; type IV secretion system protein PtlA
  K12079 ptlB; type IV secretion system protein PtlB
  K12080 ptlC; type IV secretion system protein PtlC [EC:7.4.2.8]
  K12081 ptlE; type IV secretion system protein PtlE
  K12082 ptlG; type IV secretion system protein PtlG
  K12083 ptlH; type IV secretion system protein PtlH [EC:7.4.2.8]
  K12084 ptlD; type IV secretion system protein PtlD
  K12085 ptlF; type IV secretion system protein PtlF
Cag pathogenicity island (PAI) protein
  K12086 cag1; cag pathogenicity island protein 1
  K12087 cag2; cag pathogenicity island protein 2
  K12088 cag3; cag pathogenicity island protein 3
  K12089 cag4; cag pathogenicity island protein 4
  K12090 cag5; cag pathogenicity island protein 5
  K12091 cag6; cag pathogenicity island protein 6
  K12092 cag7; cag pathogenicity island protein 7
  K12093 cag8; cag pathogenicity island protein 8
  K12094 cag9; cag pathogenicity island protein 9
  K12095 cag10; cag pathogenicity island protein 10
  K12096 cag11; cag pathogenicity island protein 11
  K12097 cag12; cag pathogenicity island protein 12
  K12098 cag13; cag pathogenicity island protein 13
  K12099 cag14; cag pathogenicity island protein 14
  K12100 cag15; cag pathogenicity island protein 15
  K12101 cag16; cag pathogenicity island protein 16
  K12102 cag17; cag pathogenicity island protein 17
  K12103 cag18; cag pathogenicity island protein 18
  K12104 cag19; cag pathogenicity island protein 19
  K12105 cag20; cag pathogenicity island protein 20
  K12106 cag21; cag pathogenicity island protein 21
  K12107 cag22; cag pathogenicity island protein 22
  K12108 cag23; cag pathogenicity island protein 23 [EC:7.4.2.8]
  K12109 cag24; cag pathogenicity island protein 24
  K12110 cag25; cag pathogenicity island protein 25
Icm/Dot secretion system protein
  K12202 dotA; defect in organelle trafficking protein DotA
  K12203 dotB, traJ; defect in organelle trafficking protein DotB [EC:7.2.4.8]
  K12204 dotC, traI; defect in organelle trafficking protein DotC
  K12205 dotD, traH; defect in organelle trafficking protein DotD
  K12206 icmB, dotO; intracellular multiplication protein IcmB [EC:7.2.4.8]
  K12207 icmC, dotE; intracellular multiplication protein IcmC
  K12208 icmD, dotP; intracellular multiplication protein IcmD
  K12209 icmE, dotG; intracellular multiplication protein IcmE
  K12210 icmF; intracellular multiplication protein IcmF
  K12211 icmG, dotF; intracellular multiplication protein IcmG
  K12212 icmJ, dotN; intracellular multiplication protein IcmJ
  K12213 icmK, traN, dotH; intracellular multiplication protein IcmK
  K12214 icmL, traM, dotI; intracellular multiplication protein IcmL
  K12215 icmM, dotJ; intracellular multiplication protein IcmM
  K12216 icmN, lphA, dotK; intracellular multiplication protein IcmN
  K12217 icmO, trbC, dotL; intracellular multiplication protein IcmO [EC:7.2.4.8]
  K12218 icmP, trbA; intracellular multiplication protein IcmP
  K12219 icmQ; intracellular multiplication protein IcmQ
  K12220 icmR; intracellular multiplication protein IcmR
  K12221 icmS; intracellular multiplication protein IcmS
  K12222 icmT, traK; intracellular multiplication protein IcmT
  K12223 icmV; intracellular multiplication protein IcmV
  K12224 icmW; intracellular multiplication protein IcmW
  K12225 icmX; intracellular multiplication protein IcmX
  K12226 tphA; proline/betaine transport protein TphA
  K12227 K12227, traL; TraL protein
  K12228 trbB; TrbB protein
Trb secretion system protein
  K20527 trbB; type IV secretion system protein TrbB [EC:7.4.2.8]
  K20528 trbC; type IV secretion system protein TrbC
  K20529 trbD; type IV secretion system protein TrbD
  K20530 trbE; type IV secretion system protein TrbE [EC:7.4.2.8]
  K20531 trbF; type IV secretion system protein TrbF
  K20532 trbG; type IV secretion system protein TrbG
  K20267 trbH; type IV secretion system protein TrbH
  K20533 trbI; type IV secretion system protein TrbI
  K20266 trbJ; type IV secretion system protein TrbJ
  K20555 trbK; type IV secretion system protein TrbK
  K07344 trbL; type IV secretion system protein TrbL

Type V secretion system
Autotransporter-1 (AT-1) family
  K12678 aidA-I, misL; autotransporter family porin
  K12679 icsA, virG; outer membrane protein IcsA
  K07279 yfaL; autotransporter family porin
  K12681 prn; pertactin
  K12682 tcfA; tracheal colonization factor
  K12683 brkA; serum resistance protein
  K01347 iga; IgA-specific serine endopeptidase [EC:3.4.21.72]
  K12684 esp, sigA, sepA; serine protease autotransporter [EC:3.4.21.-]
  K12685 ssp; subtilase-type serine protease [EC:3.4.21.-]
  K12516 bigA; putative surface-exposed virulence protein
  K11028 vacA; vacuolating cytotoxin
  K12686 apeE, estA, lip-1; outer membrane lipase/esterase
  K12687 flu; antigen 43
  K12688 sphB1, nalP, ausP; autotransporter serine protease [EC:3.4.21.-]
  K12689 capA; campylobacter adhesion protein
Autotransporter-2 (AT-2) family
  K12341 yadA; adhesin YadA
  K12342 yadB_C; adhesin YadB/C
  K12690 hsf; adhesin Hsf
Two-partner secretion (TPS) family
  K11017 shlB, hhdB, hpmB; hemolysin activation/secretion protein
  K11016 shlA, hhdA, hpmA; hemolysin

Type VI secretion system
Imp/Vas secretion system core components
  K11891 impL, vasK, icmF; type VI secretion system protein ImpL
  K11892 impK, ompA, vasF, dotU; type VI secretion system protein ImpK
  K11893 impJ, vasE; type VI secretion system protein ImpJ
  K11895 impH, vasB; type VI secretion system protein ImpH
  K11896 impG, vasA; type VI secretion system protein ImpG
  K11897 impF; type VI secretion system protein ImpF
  K11900 impC; type VI secretion system protein ImpC
  K11901 impB; type VI secretion system protein ImpB
  K11902 impA; type VI secretion system protein ImpA
  K11903 hcp; type VI secretion system secreted protein Hcp
  K11904 vgrG; type VI secretion system secreted protein VgrG
  K11905 K11905; type VI secretion system protein
  K11906 vasD, lip; type VI secretion system protein VasD
  K11907 vasG, clpV; type VI secretion system protein VasG
  K11910 vasJ; type VI secretion system protein VasJ
  K11911 vasL; type VI secretion system protein VasL
Imp/Vas secretion system related proteins
  K11889 impN; type VI secretion system protein ImpN [EC:2.7.11.1]
  K11890 impM; type VI secretion system protein ImpM
  K11894 impI, vasC; type VI secretion system protein ImpI
  K11898 impE; type VI secretion system protein ImpE
  K11899 impD; type VI secretion system protein ImpD
  K11909 vasI; type VI secretion system protein VasI
  K11912 ppkA; serine/threonine-protein kinase PpkA [EC:2.7.11.1]
  K11913 fha1; type VI secretion system protein
  K11914 sfa2; sigma-54 dependent transcriptional regulator
  K11915 stp1, pppA; serine/threonine protein phosphatase Stp1 [EC:3.1.3.16]
  K11916 stk1; serine/threonine-protein kinase Stk1 [EC:2.7.11.-]
  K11917 sfa3; sigma-54 dependent transcriptional regulator
  K11918 lip3; type VI secretion system protein
  K11919 hsiF3; type VI secretion system lysozyme-related protein

Type VII secretion system
ESX secretion system protein
  K27084 eccA; ESX secretion system protein EccA
  K27085 eccB; ESX secretion system ATPase EccB
  K27086 eccC; ESX secretion system protein EccC
  K27087 eccD; ESX secretion system protein EccD
  K27088 eccE; ESX secretion system protein EccE
  K14743 mycP; membrane-anchored mycosin MYCP [EC:3.4.21.-]
  K27098 espA_E; ESX secretion-associated protein EspA/E
  K27099 espB; ESX secretion-associated protein EspB
  K27089 espC_F; ESX secretion-associated protein EspC/F
  K27090 espD_H; ESX secretion-associated protein EspD/H
  K27091 espG; ESX secretion-associated protein EspG
  K27092 espI; ESX secretion-associated protein EspI
  K27100 espJ; ESX secretion-associated protein EspJ
  K27101 espK; ESX secretion-associated protein EspK
  K27102 espL; ESX secretion-associated protein EspL
  K14956 esx, esat6, cfp10; ESAT-6 family protein

Chaperone-usher system
Type 1 pilus assembly protein
  K07345 fimA; major type 1 subunit fimbrin (pilin)
  K07346 fimC; fimbrial chaperone protein
  K07347 fimD, fimC, mrkC, htrE, cssD; outer membrane usher protein
  K07348 fimF; minor fimbrial subunit
  K07349 fimG; minor fimbrial subunit
  K07350 fimH; minor fimbrial subunit
  K27078 cupE; spore coat protein U domain-containing protein, fimbrial subunit CupE1/2/3/6
P pilus assembly protein
  K12517 papA; major pilin subunit PapA
  K12518 papC; outer membrane usher protein PapC
  K12519 papD; chaperone protein PapD
  K12520 papE; minor pilin subunit PapE
  K12521 papF; minor pilin subunit PapF
  K12522 papG; adhesin PapG
  K12523 papK; minor pilin subunit PapK
Mat/Ecp fimbriae assembly protein
  K21964 ecpA, matB; Mat/Ecp fimbriae major subunit
  K21965 ecpB, matC; Mat/Ecp fimbriae periplasmic chaperone
  K21966 ecpC, matD; Mat/Ecp fimbriae outer membrane usher protein
  K21967 ecpD, matE; Mat/Ecp fimbriae adhesin
  K21968 ecpE, matF; Mat/Ecp fimbriae periplasmic chaperone

Extracellular nucleation-precipitation pathway
Curli assembly protein
  K04334 csgA; major curlin subunit
  K04335 csgB; minor curlin subunit
  K04336 csgC; curli production protein
  K04337 csgE; curli production assembly/transport component CsgE
  K04338 csgF; curli production assembly/transport component CsgF
  K06214 csgG; curli production assembly/transport component CsgG

Sec (secretion) system
Prokaryotic Sec-SRP core components
  K03070 secA; preprotein translocase subunit SecA [EC:7.4.2.8]
  K03071 secB; preprotein translocase subunit SecB
  K03072 secD; preprotein translocase subunit SecD
  K12257 secDF; SecD/SecF fusion protein
  K03073 secE; preprotein translocase subunit SecE
  K03074 secF; preprotein translocase subunit SecF
  K03075 secG; preprotein translocase subunit SecG
  K22228 secG, sec61beta; preprotein translocase subunit SecG
  K13301 secM; secretion monitor
  K03076 secY; preprotein translocase subunit SecY
  K03106 SRP54, ffh; signal recognition particle subunit SRP54 [EC:3.6.5.4]
  K03110 ftsY; fused signal recognition particle receptor
  K03210 yajC; preprotein translocase subunit YajC
  K03217 yidC, spoIIIJ, OXA1, ccfA; YidC/Oxa1 family membrane protein insertase
Prokaryotic Sec-SRP related proteins
  K12268 asp1; accessory secretory protein Asp1
  K12269 asp2; accessory secretory protein Asp2
  K12270 asp3; accessory secretory protein Asp3
Eukaryotic Sec-SRP protein
  K10956 SEC61A; protein transport protein SEC61 subunit alpha
  K09481 SEC61B, SBH2; protein transport protein SEC61 subunit beta
  K07342 SEC61G, SSS1, secE; protein transport protein SEC61 subunit gamma and related proteins
  K12275 SEC62; translocation protein SEC62
  K09540 SEC63, DNAJC23; translocation protein SEC63
  K12273 SEC66; translocation protein SEC66
  K12274 SEC72; translocation protein SEC72
  K03109 SRP9; signal recognition particle subunit SRP9
  K03104 SRP14; signal recognition particle subunit SRP14
  K03105 SRP19; signal recognition particle subunit SRP19
  K03106 SRP54, ffh; signal recognition particle subunit SRP54 [EC:3.6.5.4]
  K03107 SRP68; signal recognition particle subunit SRP68
  K03108 SRP72; signal recognition particle subunit SRP72
  K12271 SRP43, CAO; signal recognition particle 43 kDa protein
  K13431 SRPR; signal recognition particle receptor subunit alpha
  K12272 SRPRB, SRP102; signal recognition particle receptor subunit beta
  K14005 SEC31; protein transport protein SEC31
  K23902 PDCD6; programmed cell death protein 6
  K17095 ANXA7_11; annexin A7/11

Twin-arginine translocation (Tat) system
Twin-arginine translocation (Tat) pathway protein
  K03116 tatA; sec-independent protein translocase protein TatA
  K03117 tatB; sec-independent protein translocase protein TatB
  K03118 tatC; sec-independent protein translocase protein TatC
  K03425 tatE; sec-independent protein translocase protein TatE
